Pathway figure: Possible mechanisms by which exercise upregulates NAD+ to improve mitochondrial autophagy
Paper: Effect of Exercise and Oral Niacinamide Mononucleotide on Improving Mitochondrial Autophagy in Alzheimer’s Disease. Weijia Wu, et al. Nutrients. 2023 Jul;15(13). PMC10343931, F4
Text mining of the figure suggests these Homo sapiens genes: POC1A, NMNAT2, SIRT1, SLC25A51

Caption: Possible mechanisms by which exercise upregulates NAD+ to improve mitochondrial autophagy. Exercise promotes SLC12A8 expression, which allows more NMN to enter the cell membrane from the extracellular fluid, and NMNAT2 in the cytoplasm converts NMN to NAD+. NAD+ in the cytoplasm can enter the nucleus or the mitochondria via SLC25A51. NAD+ entering the mitochondria activates the SIRT1–PGC-1α signaling pathway. Transfer of PGC-1α from the nucleus to the mitochondria activates Mfn1/2 to mediate mitochondrial fusion and improve mitochondrial autophagy
